Reaction: NADH + (3S)-3-isopropenyl-6-oxoheptanoate = (6E)-8-oxogeranial + NAD(+) + H2O
Not balanced or not checked.

The same reaction in each source database:
- ModelSEED: H2O + NAD + 8-Oxogeranial = NADH + (3S)-3-Isopropenyl-6-oxoheptanoate

Names: aldehyde dehydrogenase [NAD(P)+]; ALDEHYDE-DEHYDROGENASE-NADORNOP+-RXN.c.metaexp.CPD-10063_CPD-9978_NAD_NADH; ALDH; aldehyde:NAD(P)+ oxidoreductase; aldehyde dehydrogenase [NAD(P)(+)]
EC numbers: 1.2.1.5 (aldehyde dehydrogenase [NAD(P)(+)])
Source identifiers: ModelSEED rxn36403
MetaNetX MNXR181720
